Growth Arrest-Specific 6 (GAS6) Promotes Prostate Cancer Survival by G1 Arrest/S Phase Delay and Inhibition of Apoptotic Pathway During Chemotherapy in Bone Marrow
Growth Arrest-Specific 6 (GAS6) Promotes Prostate Cancer Survival by G1 Arrest/S Phase Delay and Inhibition of Apoptotic Pathway During Chemotherapy in Bone Marrow. Eunsohl Lee, et al. J Cell Biochem. ;117(12):2815-2824. PMC5223280, Fig. 5

GAS6 promotes PCa survival by G1 cell cycle arrest/ S phase delay and inhibition of apoptotic signaling pathways during chemotherapy in bone marrow, which may have important implications for targeting metastatic disease.

Possible Homo sapiens genes, matched automatically to the figure's text: GAS6, CDC25A, CDK2, CDK4
